Menaquinone biosynthesis in Phocaeicola vulgatus (strain ATCC 8482 / DSM 1447 / JCM 5826 / CCUG 4940 / NBRC 14291 / NCTC 11154) (Bacteroides vulgatus)

Class: Quinol/quinone metabolism

Member: 2-succinyl-5-enolpyruvyl-6-hydroxy-3-cyclohexene-1-carboxylate synthase, gene menD (BVU_2418), UniProt A6L313, EC 2.2.1.9
  isochorismate + 2-oxoglutarate + H(+) = 5-enolpyruvoyl-6-hydroxy-2-succinyl-cyclohex-3-ene-1-carboxylate + CO2 [RHEA:25593]
  Cofactors: Mg(2+), Mn(2+), thiamine diphosphate
  Evidence for the pathway: by sequence model

Sub-pathway: menaquinol from 1,4-dihydroxy-2-naphthoate
Step 2 of 2: Demethylmenaquinone methyltransferase, gene menG (BVU_2542), UniProt A6L3D5, EC 2.1.1.163
  a 2-demethylmenaquinol + S-adenosyl-L-methionine = a menaquinol + S-adenosyl-L-homocysteine + H(+) [RHEA:42640]
  Evidence for the pathway: by sequence model
